runx1 (ZFIN:ZDB-GENE-000605-1)
GO-CAM causal activity model. Organism: Danio rerio.

Annotated activities:
- runx1 acts causally upstream of or within positive regulation of gene expression [PMID 19275935]
- runx1 acts causally upstream of or within embryonic hemopoiesis [PMID 11934867]
- runx1 acts causally upstream of or within blood vessel development [PMID 11934867]
- runx1 acts causally upstream of or within regulation of myeloid cell differentiation [PMID 22493295]
- runx1 acts causally upstream of or within regulation of neutrophil differentiation [PMID 22493295]
- runx1 acts causally upstream of or within neutrophil differentiation [PMID 27751705]
- runx1 acts causally upstream of or within nervous system development [PMID 11934867]
- runx1 acts causally upstream of or within positive regulation of neutrophil differentiation [PMID 22493295]
- runx1 acts causally upstream of or within hemopoiesis [PMID 17559829]
- runx1 acts causally upstream of or within myeloid cell differentiation [PMID 19275935]
- runx1 acts causally upstream of or within myeloid leukocyte differentiation [PMID 27751705]
- runx1 acts causally upstream of or within endothelial to hematopoietic transition [PMID 24046317]
- runx1 acts causally upstream of or within definitive hemopoiesis [PMID 19168679]
- runx1 has sequence-specific DNA binding; input lyz [PMID 19275935]